Organism: Mammalia
Source: CORUM 5.0

Subunits:
1. Drd2
2. TAAR1

Complex: Drd2-TAAR1 complex